Regulon: HutC regulon
Species: Burkholderia phymatum STM815
Database: RegPrecise 3
Biological process: Histidine utilization
Effector: cis-Urocanic acid
Regulator family: GntR/Others
Regulator locus tag: Bphy_5105, Bphy_5106, Bphy_1813
Regulog: HutC - Burkholderia
Regulator type: Transcription factor
Regulation mode: repressor
Size: 13 genes in 2 operons
Method: comparative genomics reconstruction; positions are relative to the first gene's start codon

Regulated operons:
- hutH-hutC-hutU-hutD-hutI-hutF-hutG. Sites: GGACGTGTATATACAAGTTG at -217 (score 5.3); CGAGTTGTATATACAAGATG at -64 (score 5.7); GAAATTGTATAGACAGGAAC at -27 (score 5.1). Genes: hutH (Bphy_1814): Histidine ammonia-lyase (EC 4.3.1.3); hutC (Bphy_1813): Histidine utilization repressor, GntR family; hutU (Bphy_1812): Urocanate hydratase (EC 4.2.1.49); hutD (Bphy_1811): Conserved hypothetical protein related to histidine degradation; hutI (Bphy_1810): Imidazolonepropionase (EC 3.5.2.7); hutF (Bphy_1809): Formiminoglutamic iminohydrolase (EC 3.5.3.13); hutG (Bphy_1808): N-formylglutamate deformylase (EC 3.5.1.68).
- hisJ2-hisQ2-hisM2-hisP2-hutH2-hutC. Sites: GAACATGTCTAGTCAGCTGC at -218 (score 4.3); AGACTTGTCTATACATGTCC at -66 (score 5.1). Genes: hisJ2 (Bphy_5100): Histidine ABC transporter, histidine-binding periplasmic protein precursor HisJ (TC 3.A.1.3.1); hisQ2 (Bphy_5101): Histidine ABC transporter, permease protein HisQ (TC 3.A.1.3.1); hisM2 (Bphy_5102): Histidine ABC transporter, permease protein HisM (TC 3.A.1.3.1); hisP2 (Bphy_5103): Histidine ABC transporter, ATP-binding protein HisP (TC 3.A.1.3.1); hutH2 (Bphy_5104): Histidine ammonia-lyase (EC 4.3.1.3); hutC (Bphy_5105): Histidine utilization repressor, GntR family.
